MNXR185027: reaction in the MetaNetX namespace

Reaction: 2 Oxidized-ferredoxins (MNXM588581) + a (9Z)-hexadecenoyl-containing glycerolipid (MNXM67519) + 2 H2O (WATER) = palmitoyl group (MNXM67525) + 2 Reduced-ferredoxins (MNXM681091) + O2 (MNXM735438)
Not balanced or not checked.
Compounds:
- Oxidized-ferredoxins (MNXM588581; seedM:cpd27757), Fe2S2*8, charge 6, SMILES [*][*][Fe+3]1([*][*])S[Fe+3]([*][*])([*][*])S1
- a (9Z)-hexadecenoyl-containing glycerolipid (MNXM67519; chebi:88261), C16H29O*, charge 0, SMILES [*]C(=O)CCCCCCC/C=C\CCCCCC
- H2O (WATER; mnx:WATER), H2O, charge 0, SMILES [H]O[H]
- palmitoyl group (MNXM67525; chebi:45021), C16H31O*, charge 0, SMILES [*]C(=O)CCCCCCCCCCCCCCC
- Reduced-ferredoxins (MNXM681091; seedM:cpd28082), Fe2S2*8, charge 5, SMILES [*][*][Fe+2]1([*][*])S[Fe+3]([*][*])([*][*])S1
- O2 (MNXM735438; chebi:15379), O2, charge 0, SMILES O=O

The same reaction in each source database:
- ModelSEED rxn43225: O2 + 2 H+ + 2 Reduced-ferredoxins + Palmitoyl-lipid = 2 H2O + 2 Oxidized-ferredoxins + Palmitoleoyl-lipid
